Sevoflurane (part 1 of 2)
Rattus norvegicus, Comparative Toxicogenomics Database, MeSH D000077149

Sevoflurane affects the expression of mRNA:
- Aass, Aatf, Abcb1a, Abcc2, Aco2, Adamts1, Akr1c14, Alas1, Amd1, Aqp3, Arc, Asl, Avpr1a, Baat, Bhlhe41, Bmal1, Cckbr, Ccnd1, Cdh17, Cebpb, Ces2c, Cgrrf1, Chka, Cnga4, Cntn2, Cpt1a, Crem, Cry2, Ctsl, Cyp2b12, Cyp2b2, Cyp2b21, Cyp2c11, Cyp2f4, Cyp7a1, Dbp, Dhx30, Dnase2b, Dusp16, Dusp6, Dynll1, Edn1, Efna1, Egr1, Egr2, Ephx1, Fads2, Fmo2, Foxa3, Fst, Gabrg2, Gadd45a, Gch1, Gck, Gja4, Gmfb, Gnb5, Gnl3, Got1, Gpam, Gprc5b, Gsta3, Gys2, Gzmc, Hhex, Hnrnpd, Hoxa4, Hsd17b2, Hspa8, Id2, Ifi47, Ifrd1, Inhba, Klf15, Klf9, Limk2, Lox, Mafb, Map7, Mat1a, Mfsd2a, Nat8f3, Neu1, Nfil3, Ngfr, Noct, Nostrin, Nr1d1, Nr1i2, Nr4a1, Omd, Osgin1, P2rx7, Pde3b, Pde4b, Pdgfd, Pdk4, Pdp2, Per2, Pex14, Pfkfb3, Pkia, Plk3, Pnpla7, Por, Ppara, Ppp1r3b, Ptp4a1, Ptprr, Pxmp4, Raf1, Rapgef4, Rbm3, Rgcc, S100a9, S1pr1, Scn2b, Scnn1a, Sdc4, Sdr42e1, Sgk1, Sik1, Slc13a2, Slc17a6, Slc20a1, Slc25a25, Slc25a32, Slc28a2, Slc38a2, Slc3a2, Slc6a9, Slc7a10, Slc7a2, Sqle, Sult1a1, Susd3, Tdo2, Tef, Trib3, Tuba1a, Tuba1b, Tuba3a, Tuba3b, Ugt1a1, Ugt1a2, Ugt1a3, Ugt1a5, UGT1A6, Ugt1a7c, Ugt1a8 (PMID 15967596)
- Ugt1a9, Usp2, Zfp354a (PMID 15967596)

Sevoflurane results in increased expression of protein:
- App, Bace1, Fcgr3a, Il6, Itgam, Ptgs2, Tlr4 (PMID 35174938)
- Ccl2, Il1b, Nos2, Sirt2, Tnf (PMID 31713761)
- Il18, Nlrp3, Wdr48 (PMID 36047109)
- Nova1, Nox1, Nox4 (PMID 35110470)
- Acsl4, Tbx2 (PMID 37494465)
- Bax, Cycs (PMID 33171207)
- Phlda1, Traf6 (PMID 36155068)
- Apoe (PMID 28890046)
- Cdkn1a (PMID 33548343)
- Hdac2 (PMID 30842370)

Sevoflurane results in decreased expression of protein:
- Bdnf, Fth1, Gpx4, Hmox1, Slc7a11 (PMID 37494465)
- Dbn1, Dlg4, Syp (PMID 33548343)
- Sqstm1, Vcam1 (PMID 36177783)
- Bcl2 (PMID 33171207)
- Grin2b (PMID 30842370)
- Hspd1 (PMID 34590382)
- Icam1 (PMID 15564938)
- Nfe2l2 (PMID 37041698)
- Npy (PMID 36155068)

Sevoflurane results in decreased expression of mRNA:
- Ccl2, Cxcl1, Cxcl10, Cxcl2, Icam1, Tnf (PMID 15564938)
- Adam10, Bdnf, Hmox1, Nfe2l2 (PMID 37494465)
- Creb1, Grin2b (PMID 30842370)
- Hspd1, Ulk1 (PMID 34590382)
- Mir190a (PMID 37041698)

Sevoflurane results in increased expression of mRNA:
- Il6, Tlr4, Tnf (PMID 35174938)
- Cxcl2, Il1b (PMID 10422944)
- Il18, Wdr48 (PMID 36047109)
- Apoe (PMID 28890046)
- Hdac2 (PMID 30842370)
- Mir204 (PMID 36177783)
- Mir330 (PMID 34590382)
- Nova1 (PMID 35110470)
- Phlda1 (PMID 36155068)
- Tbx2 (PMID 37494465)

Sevoflurane results in increased phosphorylation of protein:
- Akt1, Mapk1, Mapk3 (PMID 19881297)
- Nfkbia, Rela (PMID 36047109)
- Dpysl2 (PMID 33548343)
- Rac1 (PMID 36155068)

Sevoflurane results in increased expression of protein modified form:
- Casp3, Casp9 (PMID 33171207)
- Gsdmd (PMID 36155068)

Sevoflurane results in increased secretion of protein:
- Il1b, Il6, Tnf (PMID 35110470)

Sevoflurane results in increased cleavage of protein:
- Casp1 (PMID 36047109)
- Casp3 (PMID 33548343)

Sevoflurane results in decreased activity of protein:
- Cat (PMID 36047109)
- Mpo (PMID 15564938)

Sevoflurane results in decreased phosphorylation of protein:
- Creb1 (PMID 30842370)
- Gsk3b (PMID 20807582)

Sevoflurane results in increased activity of protein:
- Casp3 (PMID 37494465)

Sevoflurane results in decreased lipidation of protein:
- Map1lc3b (PMID 34590382)

Interactions in context:
- TBX2 protein affects the reaction [Sevoflurane results in increased expression of ACSL4 protein] (PMID 37494465)
- 2-(2-amino-3-methoxyphenyl)-4H-1-benzopyran-4-one inhibits the reaction [Sevoflurane results in increased phosphorylation of AKT1 protein] (PMID 19881297)
- 2-(4-morpholinyl)-8-phenyl-4H-1-benzopyran-4-one inhibits the reaction [Sevoflurane results in increased phosphorylation of AKT1 protein] (PMID 19881297)
- Dietary Fats promotes the reaction [Sevoflurane results in increased expression of APP protein] (PMID 35174938)
- Dietary Fats promotes the reaction [Sevoflurane results in increased expression of BACE1 protein] (PMID 35174938)
- Dietary Fats promotes the reaction [Sevoflurane results in increased expression of BAX protein] (PMID 35174938)
- Nimodipine inhibits the reaction [Sevoflurane results in increased expression of BAX protein] (PMID 33171207)
- Dietary Fats promotes the reaction [Sevoflurane results in decreased expression of BCL2 protein] (PMID 35174938)
- Nimodipine inhibits the reaction [Sevoflurane results in decreased expression of BCL2 protein] (PMID 33171207)
- 6,7-dihydroxyflavone inhibits the reaction [TBX2 protein inhibits the reaction [Sevoflurane results in decreased expression of BDNF mRNA]] (PMID 37494465)
- 6,7-dihydroxyflavone inhibits the reaction [TBX2 protein inhibits the reaction [Sevoflurane results in decreased expression of BDNF protein]] (PMID 37494465)
- TBX2 protein inhibits the reaction [Sevoflurane results in decreased expression of BDNF mRNA] (PMID 37494465)
- TBX2 protein inhibits the reaction [Sevoflurane results in decreased expression of BDNF protein] (PMID 37494465)
- TBX2 protein promotes the reaction [Sevoflurane results in decreased expression of BDNF protein] (PMID 37494465)
- PHLDA1 protein promotes the reaction [Sevoflurane results in increased expression of and results in increased cleavage of CASP1 protein] (PMID 36155068)
- Sevoflurane results in increased expression of and results in increased cleavage of CASP1 protein (PMID 36155068)
- 3-(3-chloro-4-hydroxyphenylamino)-4-(4-nitrophenyl)-1H-pyrrole-2,5-dione inhibits the reaction [Sevoflurane results in increased cleavage of CASP3 protein] (PMID 33548343)
- Dietary Fats promotes the reaction [Sevoflurane results in increased cleavage of CASP3 protein] (PMID 35174938)
- MIR204 mRNA affects the reaction [Sevoflurane results in increased cleavage of CASP3 protein] (PMID 36177783)
- Nimodipine inhibits the reaction [Sevoflurane results in increased expression of CASP3 protein modified form] (PMID 33171207)
- Roscovitine inhibits the reaction [Sevoflurane results in increased cleavage of CASP3 protein] (PMID 33548343)
- TBX2 protein affects the reaction [Sevoflurane results in increased activity of CASP3 protein] (PMID 37494465)
- VCAM1 protein affects the reaction [MIR204 mRNA affects the reaction [Sevoflurane results in increased cleavage of CASP3 protein]] (PMID 36177783)
- Nimodipine inhibits the reaction [Sevoflurane results in increased expression of CASP9 protein modified form] (PMID 33171207)
- TBX2 protein promotes the reaction [Sevoflurane results in decreased activity of CAT protein] (PMID 37494465)
- WDR48 protein affects the reaction [Sevoflurane results in decreased activity of CAT protein] (PMID 36047109)
- 3-(1-azepanylsulfonyl)-N-(3-bromphenyl)benzamide inhibits the reaction [Sevoflurane results in increased expression of CCL2 protein] (PMID 31713761)
- Roscovitine inhibits the reaction [Sevoflurane results in increased expression of CDKN1A protein] (PMID 33548343)
- Sevoflurane inhibits the reaction [[PDGFB protein binds to PDGFB protein] which results in decreased expression of CNN1 mRNA] (PMID 39127353)
- TRAF6 protein inhibits the reaction [Sevoflurane inhibits the reaction [[PDGFB protein binds to PDGFB protein] which results in decreased expression of CNN1 mRNA]] (PMID 39127353)
- Sevoflurane inhibits the reaction [Monocrotaline results in increased expression of COL1A1 protein] (PMID 39127353)
- TRAF6 protein inhibits the reaction [Sevoflurane inhibits the reaction [Monocrotaline results in increased expression of COL1A1 protein]] (PMID 39127353)
- Sevoflurane inhibits the reaction [Monocrotaline results in increased expression of COL3A1 protein] (PMID 39127353)
- TRAF6 protein inhibits the reaction [Sevoflurane inhibits the reaction [Monocrotaline results in increased expression of COL3A1 protein]] (PMID 39127353)
- Vorinostat inhibits the reaction [Sevoflurane results in decreased expression of CREB1 mRNA] (PMID 30842370)
- Vorinostat inhibits the reaction [Sevoflurane results in decreased phosphorylation of CREB1 protein] (PMID 30842370)
- MIR34A mRNA promotes the reaction [Sevoflurane inhibits the reaction [Lipopolysaccharides results in increased expression of CXCL1 mRNA]] (PMID 32147387)
- MIR34A mRNA promotes the reaction [Sevoflurane inhibits the reaction [Lipopolysaccharides results in increased expression of CXCL1 protein]] (PMID 32147387)
- Sevoflurane inhibits the reaction [Lipopolysaccharides results in increased expression of CXCL1 mRNA] (PMID 32147387)
- Sevoflurane inhibits the reaction [Lipopolysaccharides results in increased expression of CXCL1 protein] (PMID 32147387)
- STAT1 inhibits the reaction [Sevoflurane inhibits the reaction [Lipopolysaccharides results in increased expression of CXCL1 mRNA]] (PMID 32147387)
- STAT1 inhibits the reaction [Sevoflurane inhibits the reaction [Lipopolysaccharides results in increased expression of CXCL1 protein]] (PMID 32147387)
- Nimodipine inhibits the reaction [Sevoflurane results in increased expression of CYCS protein] (PMID 33171207)
- 3-(3-chloro-4-hydroxyphenylamino)-4-(4-nitrophenyl)-1H-pyrrole-2,5-dione inhibits the reaction [Sevoflurane results in decreased expression of DBN1 protein] (PMID 33548343)
- DPYSL2 protein affects the reaction [3-(3-chloro-4-hydroxyphenylamino)-4-(4-nitrophenyl)-1H-pyrrole-2,5-dione inhibits the reaction [Sevoflurane results in decreased expression of DBN1 protein]] (PMID 33548343)
- DPYSL2 protein affects the reaction [Roscovitine inhibits the reaction [Sevoflurane results in decreased expression of DBN1 protein]] (PMID 33548343)
- Roscovitine inhibits the reaction [Sevoflurane results in decreased expression of DBN1 protein] (PMID 33548343)
- 3-(3-chloro-4-hydroxyphenylamino)-4-(4-nitrophenyl)-1H-pyrrole-2,5-dione inhibits the reaction [Sevoflurane results in decreased expression of DLG4 protein] (PMID 33548343)
- DPYSL2 protein affects the reaction [3-(3-chloro-4-hydroxyphenylamino)-4-(4-nitrophenyl)-1H-pyrrole-2,5-dione inhibits the reaction [Sevoflurane results in decreased expression of DLG4 protein]] (PMID 33548343)
- DPYSL2 protein affects the reaction [Roscovitine inhibits the reaction [Sevoflurane results in decreased expression of DLG4 protein]] (PMID 33548343)
- Roscovitine inhibits the reaction [Sevoflurane results in decreased expression of DLG4 protein] (PMID 33548343)
- Sevoflurane inhibits the reaction [Monocrotaline results in increased phosphorylation of DNM1L protein] (PMID 39127353)
- Sevoflurane inhibits the reaction [Oxygen deficiency results in increased expression of DNM1L protein] (PMID 27684054)
- Sevoflurane inhibits the reaction [[PDGFB protein binds to PDGFB protein] which results in increased phosphorylation of DNM1L protein] (PMID 39127353)
- TRAF6 protein inhibits the reaction [Sevoflurane inhibits the reaction [Monocrotaline results in increased phosphorylation of DNM1L protein]] (PMID 39127353)
- TRAF6 protein inhibits the reaction [Sevoflurane inhibits the reaction [[PDGFB protein binds to PDGFB protein] which results in increased phosphorylation of DNM1L protein]] (PMID 39127353)
- 3-(3-chloro-4-hydroxyphenylamino)-4-(4-nitrophenyl)-1H-pyrrole-2,5-dione inhibits the reaction [Sevoflurane results in increased phosphorylation of DPYSL2 protein] (PMID 33548343)
- DPYSL2 protein affects the reaction [3-(3-chloro-4-hydroxyphenylamino)-4-(4-nitrophenyl)-1H-pyrrole-2,5-dione inhibits the reaction [Sevoflurane results in decreased expression of SYP protein]] (PMID 33548343)
- DPYSL2 protein affects the reaction [Roscovitine inhibits the reaction [Sevoflurane results in decreased expression of SYP protein]] (PMID 33548343)
- Roscovitine inhibits the reaction [Sevoflurane results in increased phosphorylation of DPYSL2 protein] (PMID 33548343)
- Dietary Fats promotes the reaction [Sevoflurane results in increased expression of FCGR3A protein] (PMID 35174938)
- TBX2 protein affects the reaction [Sevoflurane results in decreased expression of FTH1 protein] (PMID 37494465)
- TBX2 protein affects the reaction [Sevoflurane results in decreased expression of GPX4 protein] (PMID 37494465)
- Vorinostat inhibits the reaction [Sevoflurane results in decreased expression of GRIN2B mRNA] (PMID 30842370)
- Vorinostat inhibits the reaction [Sevoflurane results in decreased expression of GRIN2B protein] (PMID 30842370)
- PHLDA1 protein promotes the reaction [Sevoflurane results in increased expression of GSDMD protein modified form] (PMID 36155068)
- 3-(3-chloro-4-hydroxyphenylamino)-4-(4-nitrophenyl)-1H-pyrrole-2,5-dione inhibits the reaction [Sevoflurane results in decreased phosphorylation of GSK3B protein] (PMID 33548343)
- Lithium Chloride inhibits the reaction [Sevoflurane results in decreased phosphorylation of GSK3B protein] (PMID 20807582)
- Vorinostat inhibits the reaction [Sevoflurane results in increased expression of HDAC2 mRNA] (PMID 30842370)
- Vorinostat inhibits the reaction [Sevoflurane results in increased expression of HDAC2 protein] (PMID 30842370)
- 6,7-dihydroxyflavone inhibits the reaction [TBX2 protein inhibits the reaction [Sevoflurane results in decreased expression of HMOX1 mRNA]] (PMID 37494465)
- 6,7-dihydroxyflavone inhibits the reaction [TBX2 protein inhibits the reaction [Sevoflurane results in decreased expression of HMOX1 protein]] (PMID 37494465)
- TBX2 protein inhibits the reaction [Sevoflurane results in decreased expression of HMOX1 mRNA] (PMID 37494465)
- TBX2 protein inhibits the reaction [Sevoflurane results in decreased expression of HMOX1 protein] (PMID 37494465)
- TBX2 protein promotes the reaction [Sevoflurane results in decreased expression of HMOX1 protein] (PMID 37494465)
- Dexmedetomidine inhibits the reaction [Sevoflurane results in decreased expression of HSPD1 mRNA] (PMID 34590382)
- Dexmedetomidine inhibits the reaction [Sevoflurane results in decreased expression of HSPD1 protein] (PMID 34590382)
- MIR34A mRNA promotes the reaction [Sevoflurane inhibits the reaction [Lipopolysaccharides results in increased expression of ICAM1 mRNA]] (PMID 32147387)
- MIR34A mRNA promotes the reaction [Sevoflurane inhibits the reaction [Lipopolysaccharides results in increased expression of ICAM1 protein]] (PMID 32147387)
- Sevoflurane inhibits the reaction [Lipopolysaccharides results in increased expression of ICAM1 mRNA] (PMID 32147387)
- Sevoflurane inhibits the reaction [Lipopolysaccharides results in increased expression of ICAM1 protein] (PMID 32147387)
- STAT1 inhibits the reaction [Sevoflurane inhibits the reaction [Lipopolysaccharides results in increased expression of ICAM1 mRNA]] (PMID 32147387)
- STAT1 inhibits the reaction [Sevoflurane inhibits the reaction [Lipopolysaccharides results in increased expression of ICAM1 protein]] (PMID 32147387)
- PHLDA1 protein promotes the reaction [Sevoflurane results in increased expression of IL18 protein] (PMID 36155068)
- WDR48 protein affects the reaction [Sevoflurane results in increased expression of IL18 mRNA] (PMID 36047109)
- WDR48 protein affects the reaction [Sevoflurane results in increased expression of IL18 protein] (PMID 36047109)
- 3-(1-azepanylsulfonyl)-N-(3-bromphenyl)benzamide inhibits the reaction [Sevoflurane results in increased expression of IL1B protein] (PMID 31713761)
- Dietary Fats promotes the reaction [Sevoflurane results in increased expression of IL1B mRNA] (PMID 35174938)
- Dietary Fats promotes the reaction [Sevoflurane results in increased expression of IL1B protein] (PMID 35174938)
- MIR190A inhibits the reaction [Sevoflurane results in increased expression of IL1B mRNA] (PMID 37041698)
- MIR190A inhibits the reaction [Sevoflurane results in increased expression of IL1B protein] (PMID 37041698)
- PHLDA1 protein promotes the reaction [Sevoflurane results in increased expression of IL1B protein] (PMID 36155068)
- WDR48 protein affects the reaction [Sevoflurane results in increased expression of IL1B mRNA] (PMID 36047109)
- WDR48 protein affects the reaction [Sevoflurane results in increased expression of IL1B protein] (PMID 36047109)
- Dietary Fats promotes the reaction [Sevoflurane results in increased expression of IL6 mRNA] (PMID 35174938)
- Dietary Fats promotes the reaction [Sevoflurane results in increased expression of IL6 protein] (PMID 35174938)
- MIR190A inhibits the reaction [Sevoflurane results in increased expression of IL6 mRNA] (PMID 37041698)
- MIR190A inhibits the reaction [Sevoflurane results in increased expression of IL6 protein] (PMID 37041698)
- Dietary Fats promotes the reaction [Sevoflurane results in increased expression of ITGAM protein] (PMID 35174938)
- Dexmedetomidine inhibits the reaction [Sevoflurane results in decreased lipidation of MAP1LC3B protein] (PMID 34590382)
- MIR204 mRNA affects the reaction [Sevoflurane results in increased cleavage of and results in increased lipidation of MAP1LC3B protein] (PMID 36177783)
- Sevoflurane results in increased cleavage of and results in increased lipidation of MAP1LC3B protein (PMID 36177783)
- VCAM1 protein affects the reaction [MIR204 mRNA affects the reaction [Sevoflurane results in increased cleavage of and results in increased lipidation of MAP1LC3B protein]] (PMID 36177783)
- 2-(2-amino-3-methoxyphenyl)-4H-1-benzopyran-4-one inhibits the reaction [Sevoflurane results in increased phosphorylation of MAPK1 protein] (PMID 19881297)
- 2-(4-morpholinyl)-8-phenyl-4H-1-benzopyran-4-one inhibits the reaction [Sevoflurane results in increased phosphorylation of MAPK1 protein] (PMID 19881297)
- 2-(2-amino-3-methoxyphenyl)-4H-1-benzopyran-4-one inhibits the reaction [Sevoflurane results in increased phosphorylation of MAPK3 protein] (PMID 19881297)
- 2-(4-morpholinyl)-8-phenyl-4H-1-benzopyran-4-one inhibits the reaction [Sevoflurane results in increased phosphorylation of MAPK3 protein] (PMID 19881297)
- Sevoflurane inhibits the reaction [Monocrotaline results in decreased expression of MFN2 protein] (PMID 39127353)
- Sevoflurane inhibits the reaction [Oxygen deficiency inhibits the reaction [Glucose results in increased expression of MFN2 protein]] (PMID 27684054)
- Sevoflurane inhibits the reaction [Oxygen deficiency results in decreased expression of MFN2 protein] (PMID 27684054)
- TRAF6 protein inhibits the reaction [Sevoflurane inhibits the reaction [Monocrotaline results in decreased expression of MFN2 protein]] (PMID 39127353)
- MIR190A inhibits the reaction [Sevoflurane results in decreased expression of NFE2L2 protein] (PMID 37041698)
- MIR190A inhibits the reaction [Sevoflurane results in increased expression of TLR4 protein] (PMID 37041698)
- MIR190A inhibits the reaction [Sevoflurane results in increased expression of TNF mRNA] (PMID 37041698)
- MIR190A inhibits the reaction [Sevoflurane results in increased expression of TNF protein] (PMID 37041698)
- MIR190A inhibits the reaction [Sevoflurane results in increased phosphorylation of RELA protein] (PMID 37041698)
- MIR204 mRNA affects the reaction [Sevoflurane results in decreased expression of SQSTM1 protein] (PMID 36177783)
- VCAM1 protein affects the reaction [MIR204 mRNA affects the reaction [Sevoflurane results in decreased expression of SQSTM1 protein]] (PMID 36177783)
- Dexmedetomidine inhibits the reaction [Sevoflurane results in increased expression of MIR330 mRNA] (PMID 34590382)
- MIR34A mRNA promotes the reaction [Sevoflurane inhibits the reaction [Lipopolysaccharides results in increased expression of MMP9 mRNA]] (PMID 32147387)
- MIR34A mRNA promotes the reaction [Sevoflurane inhibits the reaction [Lipopolysaccharides results in increased expression of MMP9 protein]] (PMID 32147387)
- MIR34A mRNA promotes the reaction [Sevoflurane inhibits the reaction [Lipopolysaccharides results in increased expression of MPO protein]] (PMID 32147387)
- MIR34A mRNA promotes the reaction [Sevoflurane inhibits the reaction [Lipopolysaccharides results in increased expression of NOS2 mRNA]] (PMID 32147387)
- MIR34A mRNA promotes the reaction [Sevoflurane inhibits the reaction [Lipopolysaccharides results in increased expression of NOS2 protein]] (PMID 32147387)
- MIR34A mRNA promotes the reaction [Sevoflurane inhibits the reaction [Lipopolysaccharides results in increased expression of PTGS2 mRNA]] (PMID 32147387)
- MIR34A mRNA promotes the reaction [Sevoflurane inhibits the reaction [Lipopolysaccharides results in increased expression of PTGS2 protein]] (PMID 32147387)
- MIR34A mRNA promotes the reaction [Sevoflurane inhibits the reaction [Lipopolysaccharides results in increased expression of STAT1 mRNA]] (PMID 32147387)
- MIR34A mRNA promotes the reaction [Sevoflurane inhibits the reaction [Lipopolysaccharides results in increased expression of STAT1 protein]] (PMID 32147387)
- MIR34A mRNA results in increased susceptibility to Sevoflurane (PMID 32147387)
- Sevoflurane inhibits the reaction [Lipopolysaccharides results in decreased expression of MIR34A mRNA] (PMID 32147387)
- STAT1 inhibits the reaction [Sevoflurane inhibits the reaction [Lipopolysaccharides results in decreased expression of MIR34A mRNA]] (PMID 32147387)
- Sevoflurane inhibits the reaction [Lipopolysaccharides results in increased expression of MMP9 mRNA] (PMID 32147387)
- Sevoflurane inhibits the reaction [Lipopolysaccharides results in increased expression of MMP9 protein] (PMID 32147387)
- STAT1 inhibits the reaction [Sevoflurane inhibits the reaction [Lipopolysaccharides results in increased expression of MMP9 mRNA]] (PMID 32147387)
- STAT1 inhibits the reaction [Sevoflurane inhibits the reaction [Lipopolysaccharides results in increased expression of MMP9 protein]] (PMID 32147387)
- Sevoflurane inhibits the reaction [Lipopolysaccharides results in increased expression of MPO protein] (PMID 32147387)
- STAT1 inhibits the reaction [Sevoflurane inhibits the reaction [Lipopolysaccharides results in increased expression of MPO protein]] (PMID 32147387)
- 6,7-dihydroxyflavone inhibits the reaction [TBX2 protein inhibits the reaction [Sevoflurane results in decreased expression of NFE2L2 mRNA]] (PMID 37494465)
- 6,7-dihydroxyflavone inhibits the reaction [TBX2 protein inhibits the reaction [Sevoflurane results in decreased expression of NFE2L2 protein]] (PMID 37494465)
- TBX2 protein inhibits the reaction [Sevoflurane results in decreased expression of NFE2L2 mRNA] (PMID 37494465)
- TBX2 protein inhibits the reaction [Sevoflurane results in decreased expression of NFE2L2 protein] (PMID 37494465)
- TBX2 protein promotes the reaction [Sevoflurane results in decreased expression of NFE2L2 protein] (PMID 37494465)
- WDR48 protein affects the reaction [Sevoflurane results in increased phosphorylation of NFKBIA protein] (PMID 36047109)
- PHLDA1 protein promotes the reaction [Sevoflurane results in increased expression of NLRP3 protein] (PMID 36155068)
- WDR48 protein affects the reaction [Sevoflurane results in increased expression of NLRP3 protein] (PMID 36047109)
- 3-(1-azepanylsulfonyl)-N-(3-bromphenyl)benzamide inhibits the reaction [Sevoflurane results in increased expression of NOS2 protein] (PMID 31713761)
- Sevoflurane inhibits the reaction [Lipopolysaccharides results in increased expression of NOS2 mRNA] (PMID 32147387)
- Sevoflurane inhibits the reaction [Lipopolysaccharides results in increased expression of NOS2 protein] (PMID 32147387)
- STAT1 inhibits the reaction [Sevoflurane inhibits the reaction [Lipopolysaccharides results in increased expression of NOS2 mRNA]] (PMID 32147387)
- STAT1 inhibits the reaction [Sevoflurane inhibits the reaction [Lipopolysaccharides results in increased expression of NOS2 protein]] (PMID 32147387)
- PHLDA1 protein promotes the reaction [Sevoflurane results in decreased expression of NPY protein] (PMID 36155068)
- Sevoflurane inhibits the reaction [Monocrotaline results in decreased expression of OPA1 protein] (PMID 39127353)
- Sevoflurane inhibits the reaction [Oxygen deficiency results in decreased expression of OPA1 protein] (PMID 27684054)
- TRAF6 protein inhibits the reaction [Sevoflurane inhibits the reaction [Monocrotaline results in decreased expression of OPA1 protein]] (PMID 39127353)
- Sevoflurane inhibits the reaction [[PDGFB protein binds to PDGFB protein] which affects the localization of RELA protein] (PMID 39127353)
- Sevoflurane inhibits the reaction [[PDGFB protein binds to PDGFB protein] which results in decreased expression of TAGLN mRNA] (PMID 39127353)
- Sevoflurane inhibits the reaction [[PDGFB protein binds to PDGFB protein] which results in decreased expression of TAGLN protein] (PMID 39127353)
- Sevoflurane inhibits the reaction [[PDGFB protein binds to PDGFB protein] which results in increased expression of SPP1 mRNA] (PMID 39127353)
- Sevoflurane inhibits the reaction [[PDGFB protein binds to PDGFB protein] which results in increased expression of TRAF6 mRNA] (PMID 39127353)
- Sevoflurane inhibits the reaction [[PDGFB protein binds to PDGFB protein] which results in increased expression of TRAF6 protein] (PMID 39127353)
- TRAF6 protein inhibits the reaction [Sevoflurane inhibits the reaction [[PDGFB protein binds to PDGFB protein] which affects the localization of RELA protein]] (PMID 39127353)
- TRAF6 protein inhibits the reaction [Sevoflurane inhibits the reaction [[PDGFB protein binds to PDGFB protein] which results in decreased expression of TAGLN mRNA]] (PMID 39127353)
- TRAF6 protein inhibits the reaction [Sevoflurane inhibits the reaction [[PDGFB protein binds to PDGFB protein] which results in decreased expression of TAGLN protein]] (PMID 39127353)
- TRAF6 protein inhibits the reaction [Sevoflurane inhibits the reaction [[PDGFB protein binds to PDGFB protein] which results in increased expression of SPP1 mRNA]] (PMID 39127353)
- PHLDA1 protein promotes the reaction [Sevoflurane results in increased expression of and results in increased phosphorylation of RAC1 protein] (PMID 36155068)
- PHLDA1 protein promotes the reaction [Sevoflurane results in increased expression of TRAF6 protein] (PMID 36155068)
- Dietary Fats promotes the reaction [Sevoflurane results in increased expression of PTGS2 protein] (PMID 35174938)
- Sevoflurane inhibits the reaction [Lipopolysaccharides results in increased expression of PTGS2 mRNA] (PMID 32147387)
- Sevoflurane inhibits the reaction [Lipopolysaccharides results in increased expression of PTGS2 protein] (PMID 32147387)
- STAT1 inhibits the reaction [Sevoflurane inhibits the reaction [Lipopolysaccharides results in increased expression of PTGS2 mRNA]] (PMID 32147387)
- STAT1 inhibits the reaction [Sevoflurane inhibits the reaction [Lipopolysaccharides results in increased expression of PTGS2 protein]] (PMID 32147387)
- Sevoflurane inhibits the reaction [Monocrotaline affects the localization of RELA protein] (PMID 39127353)
- TRAF6 protein inhibits the reaction [Sevoflurane inhibits the reaction [Monocrotaline affects the localization of RELA protein]] (PMID 39127353)
- WDR48 protein affects the reaction [Sevoflurane results in increased phosphorylation of RELA protein] (PMID 36047109)
- Sevoflurane inhibits the reaction [Guanosine 5'-O-(3-Thiotriphosphate) affects the localization of RHOA protein] (PMID 12960549)
- Sevoflurane inhibits the reaction [Guanosine 5'-O-(3-Thiotriphosphate) affects the localization of ROCK2 protein] (PMID 12960549)
- TBX2 protein affects the reaction [Sevoflurane results in decreased expression of SLC7A11 protein] (PMID 37494465)
- Sevoflurane inhibits the reaction [Lipopolysaccharides results in increased expression of STAT1 mRNA] (PMID 32147387)
- Sevoflurane inhibits the reaction [Lipopolysaccharides results in increased expression of STAT1 protein] (PMID 32147387)
- STAT1 results in decreased susceptibility to Sevoflurane (PMID 32147387)
- 3-(3-chloro-4-hydroxyphenylamino)-4-(4-nitrophenyl)-1H-pyrrole-2,5-dione inhibits the reaction [Sevoflurane results in decreased expression of SYP protein] (PMID 33548343)
- Roscovitine inhibits the reaction [Sevoflurane results in decreased expression of SYP protein] (PMID 33548343)
- TBX2 protein promotes the reaction [Sevoflurane results in increased abundance of Malondialdehyde] (PMID 37494465)
- Sevoflurane inhibits the reaction [Monocrotaline results in increased expression of TGFB1 protein] (PMID 39127353)
- TRAF6 protein inhibits the reaction [Sevoflurane inhibits the reaction [Monocrotaline results in increased expression of TGFB1 protein]] (PMID 39127353)
- Dietary Fats promotes the reaction [Sevoflurane results in increased expression of TLR4 mRNA] (PMID 35174938)
- Dietary Fats promotes the reaction [Sevoflurane results in increased expression of TLR4 protein] (PMID 35174938)
- 3-(1-azepanylsulfonyl)-N-(3-bromphenyl)benzamide inhibits the reaction [Sevoflurane results in increased expression of TNF protein] (PMID 31713761)
- Dietary Fats promotes the reaction [Sevoflurane results in increased expression of TNF mRNA] (PMID 35174938)
